Pathway figure: Extracellular inhibitors can attenuate tumorigenic Wnt pathway activity in adenomatous polyposis coli mutants: Predictions of a validated mathematical model
Paper: Extracellular inhibitors can attenuate tumorigenic Wnt pathway activity in adenomatous polyposis coli mutants: Predictions of a validated mathematical model. Gili Hochman, et al. PLoS One. 2017;12(7):e0179888. PMC5510801, F1
Automatic matches of the figure's words to Homo sapiens gene names (unchecked): DKK1, SFRP1, APC, CTNNB1
Automatic matches of the figure's words to Mus musculus gene names (unchecked): Dkk1, Sfrp1, Apc, Ctnnb1, Mcr

Caption: (A) The central part of the scheme shows the regulation of the β-catenin level in the cell. This process is described by the following cascade of reactions. The Wnt ligand binds to the Frizzled receptor (reaction labeled k±2). The resulting receptor–ligand complex may recruit an unoccupied LRP receptor and create a ternary complex consisting of Wnt, Frizzled and LRP (k±3). The latter complex transduces the signal inside the cell and interferes with the destruction cycle of β-catenin, by binding a specific destruction complex comprising Axin, APC and GSK3β (k±5). This complex regulates the intracellular level of β-catenin; when unbound to the Wnt/Frizzled/LRP ternary complex, the destruction complex binds β-catenin and causes its phosphorylation (k±6). Phosphorylated β-catenin dissociates from the destruction complex and is rapidly degraded. The reverse rate constants of these reactions are denoted by a minus in the subscript. Production and degradation of β-catenin, independent of the destruction complex, are also modelled and their rates are labelled k7 and k8, respectively, and the circled part shows β-catenin function inside the nucleus as TCF activator. The greyed part describes the formation of the destruction complex (GSK/Axin/APC); KD1 and KD2 are dissociation constants of APC from the Axin/APC dimer, and of the dimer from the destruction complex, respectively. The boxes show reactions between SFRP and Wnt and Dkk1 and LRP receptor, with the rates k±1 and k±4, respectively. The circled part shows β-catenin function inside the nucleus as TCF activator. (B) A schematic illustration of the APC gene, showing the location of the 1572T mutation, truncated close to the MCR, and of the min mutation. These mutations form a truncated APC protein, lacking more functional binding sites as the gene is truncated closer to the translation starting site. Note that all other mutations referred to in this work are not known to form a truncated APC protein, but rather attenuate the expression of the full length APC protein.
